Curated chemical-gene interactions, Comparative Toxicogenomics Database
Organism: Azumapecten farreri

Effects on cell and tissue processes:
- [sodium arsenite affects ceramide metabolic process] which results in decreased abundance of the compound, in Gills (PMID 36459772)

Compound: N-palmitoylsphingosine (MeSH C097760)
